Reactions and enzymes of one metabolic pathway
1. 4-amino-2-methyl-5-(diphosphomethyl)pyrimidine + 2-(2-carboxy-4-methylthiazol-5-yl)ethyl phosphate = diphosphate + thiamine phosphate + CO2
   enzyme: thiamine phosphate synthase (EC 2.5.1.3) [Saccharomyces cerevisiae S288C THI6; Escherichia coli K-12 thiE; Arabidopsis thaliana TH1; Bacillus subtilis subsp. subtilis str. 168 thiE]
   note: Studies with the enzyme from Bacillus subtilis suggested that the preferred substrate for the enzyme in vivo is |FRAME: CPD-13576| |CITS: [21534620]|. However, the enzyme also accepts |FRAME:THZ-P| with similar efficiency.; natural substrates
   ids: MetaCyc RXN-12610; BRENDA BR51525
2. thiamine phosphate + H2O = thiamine + phosphate
   enzyme: alkaline phosphatase (EC 3.1.3.1) [Homo sapiens ALPP, ALPI, ALPG, ALPL; Mus musculus Iap, Alpg, Alpl; Saccharomyces cerevisiae S288C PHO8; Escherichia coli K-12 phoA; Bacillus subtilis subsp. subtilis str. 168 phoB, phoA, phoD]; thiamine phosphate phosphatase (EC 3.1.3.100) [Arabidopsis thaliana At4g29530, TH2]; acid phosphatase (EC 3.1.3.2) [Homo sapiens ACP7, ACP5, ACP1, ACP2, ACP3; Mus musculus Acp7, Acp5, Acp1, Acp2, Acp3; Saccharomyces cerevisiae S288C PHO3, PHO5, PHO11, PHO12, DIA3, LTP1; Escherichia coli K-12 aphA; Arabidopsis thaliana PAP10, PAP11, PAP12, PAP13, PAP15, PAP17, PAP18, PAP19, PAP20, PAP21, PAP22, PAP23]
   note: natural substrates
   ids: KEGG R02135; MetaCyc RXNQT-4191; BRENDA BR51620
3. ATP + thiamine = AMP + thiamine diphosphate
   enzyme: thiamine diphosphokinase (EC 2.7.6.2) [Saccharomyces cerevisiae S288C THI80; Arabidopsis thaliana TPK1, TPK2; Bacillus subtilis subsp. subtilis str. 168 thiN]
   note: natural substrates
   ids: KEGG R00619; MetaCyc THIAMIN-PYROPHOSPHOKINASE-RXN; BRENDA BR47855
Gene names in square brackets are Swiss-Prot proteins with that EC number.

Pathway: thiamine diphosphate biosynthesis III (Staphylococcus) (MetaCyc pathway; reactions matched in BKMS-react)